Drug: Acebutolol (USAN/INN)
KEGG drug D02338

Properties
* Formula: C18H28N2O4
* Exact mass: 336.2049
* Mol weight: 336.43

Efficacy
* Antiarrhythmic, Antihypertensive, Vasodilator, beta1-Adrenergic receptor antagonist

Targets
* ADRB1

Pathways of the targets
* Neuroactive ligand-receptor interaction (hsa04080)
* Adrenergic signaling in cardiomyocytes (hsa04261)

Class
* Cardiovascular agent
* DG01466  Adrenergic receptor antagonist
* DG01464  beta-Adrenergic receptor antagonist (Beta blocker)
* DG01461  beta1-Adrenergic receptor antagonist
* DG01653  Antiarrhythmics
* DG01806  Class II antiarrhythmic agent

Classification
* Anatomical Therapeutic Chemical (ATC) classification > C CARDIOVASCULAR SYSTEM > C07 BETA BLOCKING AGENTS > C07A BETA BLOCKING AGENTS > C07AB Beta blocking agents, selective > C07AB04 Acebutolol
* Drug groups > Cardiovascular agent > DG01466  Adrenergic receptor antagonist > DG01464  beta-Adrenergic receptor antagonist (Beta blocker) > DG01461  beta1-Adrenergic receptor antagonist > DG00314  Acebutolol
* Drug groups > Cardiovascular agent > DG01653  Antiarrhythmics > DG01806  Class II antiarrhythmic agent > DG00314  Acebutolol
* Target-based classification of drugs > G Protein-coupled receptors > Rhodopsin family > Adrenaline > ADRB1

Comment
* Propranolol derivative
* Same as: C06803
* ATC code: C07AB04
* Chemical structure group: DG00314
* Product (DG00314): D00597<US>

Cross-references
* CAS: 37517-30-9
* PubChem: 7849397
* LigandBox: D02338
* NIKKAJI: J252.821E
